Candidate Homo sapiens genes, from OCR of the figure and alias matching: HGF, BAD, MTOR, GRB2, GAB1, STAT3, MDM2

Caption: The c-MET pathway relays downstream signals to activate multiple oncogenic events to promote cell proliferation, migration, protein synthesis, and antiapoptosis. The c-MET pathway transmits downstream signals by activating its receptor tyrosine kinase, triggering multiple carcinogenic events. This pathway activates signaling pathways such as RAS/mitogen-activated protein kinase, phosphoinositide 3-kinase/protein kinase B, and promotes cell proliferation, migration, protein synthesis, and anti-apoptosis. HGF: Hepatocyte growth factor; MEK: Mitogen-activated protein/extracellular signal-regulated kinase; ERK: Extracellular signal-regulated kinase; RAC: Ras-related C3 botulinum toxin substrate; JNK: Jun N-terminal kinase; BAD: Bcl-2-associated death promoter; mTOR: Mechanistic target of rapamycin; Grb2: Growth factor receptor-bound protein 2; Gab1: Grb2-associated binder 1; STAT3: Signal transducer and activator of transcription 3; MDM2: Mouse double minute 2; PI3K: Phosphoinositide 3-kinase; AKT: Protein kinase B; NF-κB: Nuclear factor kappa B; EGCG: Epigallocatechin gallate
Paper: Advances in the diagnosis and treatment of MET-variant digestive tract tumors. Chen Zhang, et al. World J Gastrointest Oncol. 2024 Nov 15;16(11). PMC11551650, F6
Pathway figure: C-MET pathway relays downstream signals to activate multiple oncogenic events to promote cell proliferation, migration, protein synthesis, and antiapoptosis
